Isopentenyl diphosphate biosynthesis via DXP pathway in Laribacter hongkongensis (strain HLHK9)

Class: Isoprenoid biosynthesis

Sub-pathway: isopentenyl diphosphate from 1-deoxy-D-xylulose 5-phosphate
Step 1 of 6: 1-deoxy-D-xylulose 5-phosphate reductoisomerase, gene dxr (LHK_02068), UniProt C1D9F0, EC 1.1.1.267
  1-deoxy-D-xylulose 5-phosphate + NADPH + H(+) => 2-C-methyl-D-erythritol 4-phosphate + NADP(+) [RHEA:13717]
  Cofactors: Mg(2+), Mn(2+)
  Evidence for the pathway: by sequence model
Step 2 of 6: 2-C-methyl-D-erythritol 4-phosphate cytidylyltransferase, gene ispD (LHK_00882), UniProt C1D558, EC 2.7.7.60
  2-C-methyl-D-erythritol 4-phosphate + CTP + H(+) = 4-CDP-2-C-methyl-D-erythritol + diphosphate [RHEA:13429]
  Function: Catalyzes the formation of 4-diphosphocytidyl-2-C-methyl-D-erythritol from CTP and 2-C-methyl-D-erythritol 4-phosphate (MEP).
  Evidence for the pathway: by sequence model
Step 4 of 6: 2-C-methyl-D-erythritol 2,4-cyclodiphosphate synthase, gene ispF (LHK_00883), UniProt C1D559, EC 4.6.1.12
  4-CDP-2-C-methyl-D-erythritol 2-phosphate = 2-C-methyl-D-erythritol 2,4-cyclic diphosphate + CMP [RHEA:23864]
  Cofactors: a divalent metal cation
  Function: Involved in the biosynthesis of isopentenyl diphosphate (IPP) and dimethylallyl diphosphate (DMAPP), two major building blocks of isoprenoid compounds. Catalyzes the conversion of 4-diphosphocytidyl-2-C-methyl-D-erythritol 2-phosphate (CDP-ME2P) to 2-C-methyl-D-erythritol 2,4-cyclodiphosphate (ME-CPP) with a corresponding release of cytidine 5-monophosphate (CMP).
  Evidence for the pathway: by sequence model
Step 5 of 6: 4-hydroxy-3-methylbut-2-en-1-yl diphosphate synthase (flavodoxin), gene ispG (LHK_00685), UniProt C1DD43, EC 1.17.7.3
  (2E)-4-hydroxy-3-methylbut-2-enyl diphosphate + oxidized [flavodoxin] + H2O + 2 H(+) = 2-C-methyl-D-erythritol 2,4-cyclic diphosphate + reduced [flavodoxin] [RHEA:43604]
  Cofactors: [4Fe-4S] cluster
  Function: Converts 2C-methyl-D-erythritol 2,4-cyclodiphosphate (ME-2,4cPP) into 1-hydroxy-2-methyl-2-(E)-butenyl 4-diphosphate.
  Evidence for the pathway: by sequence model
